# ASTRA-associated protein 1
KEGG ortholog K24767
Symbol: ASA1

[Genes in model organisms]
* Saccharomyces cerevisiae (budding yeast): ASA1
* Schizosaccharomyces pombe (fission yeast): asa1
